Type: protein
Organism: Homo sapiens

Targets:
1. [this protein] up-regulates ER stress (stimulus) (indirect). PMID 12666095
2. [this protein] up-regulates Lewy_body_formation (phenotype) (indirect). PMID 12666095
3. [this protein] down-regulates the quantity of VAMP2 by binding. PMID 31110017
4. [this protein] down-regulates the quantity of CADPS2 by transcriptional regulation (indirect). PMID 28647363

Regulator: SNCA
Identifier: P37840
Protein name: Alpha-synuclein